A drug

[Properties]
* Formula: C6474H9956N1708O2022S44
* Exact mass: 145387.6449
* Mol weight: 145477.49
* Type: Peptide Monoclonal antibody
* Sequence: (Heavy chain) QVQLVQSGAE VKKPGSSVKV SCKASGYAFS SYWMNWVRQA PGQGLEWIGQ IYPGDDDTNY NAKFQGRVTI TVDKSTTTAY MELSSLRSED TAVYFCAGSL MVTTGAPFDY WGQGTTVTVS SASTKGPSVF PLAPSSKSTS GGTAALGCLV KDYFPEPVTV SWNSGALTSG VHTFPAVLQS SGLYSLSSVV TVPSSSLGTQ TYICNVNHKP SNTKVDKRVE PKSCDKTHTC PPCPAPELLG GPSVFLFPPK PKDTLYITRE PEVTCVVVDV SHEDPEVKFN WYVDGVEVHN AKTKPREEQY NSTYRVVSVL TVLHQDWLNG KEYKCKVSNK ALPAPIEKTI SKAKGQPREP QVYTLPPSRE EMTKNQVSLT CLVKGFYPSD IAVEWESNGQ PENNYKTTPP VLDSDGSFFL YSKLTVDKSR WQQGNVFSCS VMHEALHNHY TQKSLSLSPG (Light chain) DIQMTQSPSS LSASVGDRVT ITCKASQDVG IAVAWYQQKP GKAPKFLIYY ASHRGWGVPD RFSGSGSGTD FTLTISSLQP EDFATYFCQQ YRSYPLTFGQ GTKLEIKRTV AAPSVFIFPP SDEQLKSGTA SVVCLLNNFY PREAKVQWKV DNALQSGNSQ ESVTEQDSKD STYSLSSTLT LSKADYEKHK VYACEVTHQG LSSPVTKSFN RGEC (Disulfide bridge: H22-H96, H148-H204, H224-L214, H230-H'230, H233-H'233, H265-H325, H371-H429, H'22-H'96, H'148-H'204, H'224-L'214, H'265-H'325, H'371-H'429, L23-L88, L134-L194, L'23-L'88, L'134-L'194)

[Efficacy]
* Antiangioedema

[Targets]
* KLKB1

[Pathways of the targets]
* Complement and coagulation cascades (hsa04610)

This drug is Navenibart (USAN).
KEGG drug D12770

[Classification]
* Target-based classification of drugs > Peptidases and inhibitors > Serine peptidases > Chymotrypsin family > KLKB1

[Comment]
* Treatment of hereditary angioedema (HAE) in adults and pediatric patients

[Cross-references]
* CAS: 2803430-16-0
* PubChem: 497621183
